Organism: Pseudomonas aeruginosa PAO1
Location: Cytoplasmic
Specific function: isomerase activity

Protein: probable peptidyl-prolyl cis-trans isomerase, PpiC-type (PA3871); also called nifM